Caption: Schematic diagram of QCS-PEG@TA hydrogel preventing stricture after ESD operation. (A) The hydrogel is synthesized via gelation of quaternized chitosan (QCS) and 8-arm polyethylene glycol (8-arm PEG) with the addition of triamcinolone acetonide (TA), as depicted by molecular diagrams. (B) Upon endoscopic injection into the submucosal layer of a porcine esophagus, the hydrogel forms a biocompatible barrier, releasing therapeutic agents locally. (C) Anti-inflammatory effects are demonstrated by increased M2 macrophage activity and reduced TNF-α/β levels, while anti-fibrotic action is evidenced by decreased collagen I deposition and α-SMA secretion. Such a dual-pathway regulation addresses post-ESD stenosis, providing a translational approach for the treatment and management of esophageal stricture in clinical settings
Paper: Triamcinolone acetonide-loaded chitosan-polyethylene glycol hydrogel for preventing esophageal stricture post-endoscopic submucosal dissection. Yaqiang Li, et al. Regen Biomater. 2026;13(NA). PMC12915572, F1
Pathway figure: QCS-PEG@TA hydrogel preventing stricture after ESD operation
